L-histidine degradation into L-glutamate in Pseudomonas syringae pv. tomato (strain ATCC BAA-871 / DC3000)

Class: Amino-acid degradation

Sub-pathway: N-formimidoyl-L-glutamate from L-histidine
Step 1 of 3: Histidine ammonia-lyase, gene hutH (PSPTO_5275), UniProt Q87UM1, EC 4.3.1.3
  L-histidine = trans-urocanate + NH4(+) [RHEA:21232]
  Location: Cytoplasm
  Evidence for the pathway: by sequence model
Step 2 of 3: Urocanate hydratase, gene hutU (PSPTO_5270), UniProt Q87UM6, EC 4.2.1.49
  4-imidazolone-5-propanoate = trans-urocanate + H2O [RHEA:13101]
  Cofactors: NAD(+)
  Location: Cytoplasm
  Evidence for the pathway: by sequence model
Step 3 of 3: Imidazolonepropionase, gene hutI (PSPTO_5277), UniProt Q87UL9, EC 3.5.2.7
  4-imidazolone-5-propanoate + H2O = N-formimidoyl-L-glutamate [RHEA:23660]
  Cofactors: Zn(2+), Fe(3+)
  Location: Cytoplasm
  Function: Catalyzes the hydrolytic cleavage of the carbon-nitrogen bond in imidazolone-5-propanoate to yield N-formimidoyl-L-glutamate. It is the third step in the universal histidine degradation pathway.
  Evidence for the pathway: by sequence model
